Pathway: L-fucose degradation
Organism: Streptococcus pneumoniae (strain 70585)

Class: Carbohydrate degradation

Sub-pathway: L-lactaldehyde and glycerone phosphate from L-fucose
Step 1 of 3: L-fucose isomerase, gene fucI (SP70585_2284), UniProt C1CB02, EC 5.3.1.25
  L-fucose = L-fuculose [RHEA:17233]
  Cofactors: Mn(2+)
  Location: Cytoplasm
  Function: Converts the aldose L-fucose into the corresponding ketose L-fuculose.
  Evidence for the pathway: by sequence model
